hsa-miR-6891-5p
Homo sapiens, miRTarBase

Content: experimentally tested microRNA to target interactions; genes are those of the organism named

Repressed targets with strong evidence (1):
- YWHAE (tyrosine 3-monooxygenase/tryptophan 5-monooxygenase activation protein epsilon): Luciferase reporter assay, Western blotting, qRT-PCR (site UGAAUGUGAAACAUUCCUCCUUU); PMID 38361148

Weak evidence from HITS-CLIP, PMID 19536157 (1):
BSDC1

Weak evidence from HITS-CLIP, PMID 23313552 (7):
- ERN1 (endoplasmic reticulum to nucleus signaling 1)
- CGAS (cyclic GMP-AMP synthase)
- RUFY2 (RUN and FYVE domain containing 2)
- GPKOW (G-patch domain and KOW motifs)
- FPR1 (formyl peptide receptor 1)
- TEX261 (testis expressed 261)
- ITGA3 (integrin subunit alpha 3)

Weak evidence from HITS-CLIP, PMID 23706177 (1):
- ZNF578 (zinc finger protein 578)

Weak evidence from HITS-CLIP, PMID 23824327 (7):
MARCHF6 NCKIPSD NEK9 TMEM109 TP63 XKR4 ZSCAN22

Weak evidence from HITS-CLIP, PMID 27418678 (1):
- EP300 (EP300 lysine acetyltransferase)

Weak evidence from PAR-CLIP, PMID 20371350 (10):
- SSPN (sarcospan)
- UNC119B (unc-119 lipid binding chaperone B)
- EN2 (engrailed homeobox 2)
- TCHHL1 (trichohyalin like 1)
- SET (SET nuclear proto-oncogene)
- CACNG7 (calcium voltage-gated channel auxiliary subunit gamma 7)
- MARS2 (methionyl-tRNA synthetase 2, mitochondrial)
- GTF3C4 (general transcription factor IIIC subunit 4)
- EIF4EBP1 (eukaryotic translation initiation factor 4E binding protein 1)
- SMDT1 (single-pass membrane protein with aspartate rich tail 1)

Weak evidence from PAR-CLIP, PMID 21572407 (8):
- COCH (cochlin)
- CCND2 (cyclin D2)
- CDCA4 (cell division cycle associated 4)
- SCD (stearoyl-CoA desaturase)
- TNPO1 (transportin 1)
- ANAPC13 (anaphase promoting complex subunit 13)
- NUFIP2 (nuclear FMR1 interacting protein 2)
- GRB2 (growth factor receptor bound protein 2)

Weak evidence from PAR-CLIP, PMID 22012620 (3):
ANXA11, CD2AP, CSNK2A1

Weak evidence from PAR-CLIP, PMID 22100165 (5):
- TPD52L1 (TPD52 like 1)
- RPS15A (ribosomal protein S15a)
- MUCL3 (mucin like 3)
- BCL2L13 (BCL2 like 13)
- FAM168A (family with sequence similarity 168 member A)

Weak evidence from PAR-CLIP, PMID 22291592 (3):
SPRY1, PPP1R1C, TMEM231

Weak evidence from PAR-CLIP, PMID 23446348 (8):
ARHGAP42 ARPP19 CDC14B MECP2 NPM1 RPL35A STEAP3 TMEM192

Weak evidence from PAR-CLIP, PMID 23592263 (55):
ARID1A RAB7A CD207 ASTN2 TOB2 LENG8 TPM3 NACC2 SORCS2 ASXL3 ZNF444 SESN2 TJP3 HMGXB3 BTG2 SLC7A5 GATA6 ABL1 MRRF JUND GJB1 GBA2 PLA2G2F HRK UBE2G1
HHIP ITM2C IFNLR1 WRN NDUFA5 PACS2 SDK1 CAVIN1 ZNF460 EIF4EBP2 WEE1 NDUFA11 RXRB CDC42SE1 DDX6 NXN PATL1 G3BP1 DDX11 NOVA2 SPOPL MICOS10-NBL1 KLHDC3 TMED5 IGF2
NBL1 PPP1R11 TRMT9B B4GALT1 GATAD2B

Weak evidence from PAR-CLIP, PMID 24398324 (2):
- CHD4 (chromodomain helicase DNA binding protein 4)
- CHRDL1 (chordin like 1)

Weak evidence from PAR-CLIP, PMID 26701625 (20):
- SACK1H (scaffolding CK1 anchoring protein H)
- SPRY4 (sprouty RTK signaling antagonist 4)
- RBM23 (RNA binding motif protein 23)
- N4BP1 (NEDD4 binding protein 1)
- CERS2 (ceramide synthase 2)
- MEF2D (myocyte enhancer factor 2D)
- MARCKSL1 (MARCKS like 1)
- CAPN1 (calpain 1)
- SBNO1 (strawberry notch homolog 1)
- TPD52L2 (TPD52 like 2)
- KRT80 (keratin 80)
- LINC01556 (long independently transcribed non-coding RNA 1556)
- WASF2 (WASP family member 2)
- PYCR1 (pyrroline-5-carboxylate reductase 1)
- MPP2 (MAGUK p55 scaffold protein 2)
- UBR4 (ubiquitin protein ligase E3 component n-recognin 4)
- AKT1S1 (AKT1 substrate 1)
- EIF5A2 (eukaryotic translation initiation factor 5A2)
- B4GALT2 (beta-1,4-galactosyltransferase 2)
- MIDN (midnolin)

Weak evidence from PAR-CLIP, PMID 27292025 (7):
KPNA4, LIN54, FOXA1, PSENEN, SPON2, CANX, RHOF
